Relations of Homo sapiens IL6 in Comparative Toxicogenomics Database, through Pathway Commons (part 3 of 3)
This database curates links between chemicals and genes. Its gene-to-gene pairs are inferred by rule, often only because both genes are linked to the same chemical, so the cited papers may not show a direct effect.

IL6 is affected by aldehyde [PMID 25014914]; aldosterone [PMID 17043157]; all-trans-retinoic acid [PMID 7833269, 16412693, 17033190, 17118196, 17134824, 17763283 and 1 more]; allantoin [PMID 32382552]; alloy [PMID 27816692]; alpha-methylserotonin [PMID 11076827]; alpha-naphthoflavone [PMID 21162728]; alternariol [PMID 26341179]; aluminium oxide [PMID 11771709, 25216247]; amiodarone [PMID 11288978, 34434487, 34590760]; amphotericin B [PMID 28534445]; andrographolide [PMID 31128153]; anthra[1,9-cd]pyrazol-6(2H)-one [PMID 12832416, 18515973, 19074641, 19101624, 20712904, 21548952 and 10 more]; anthracene-1,8,9-triol [PMID 9628260]; anti-inflammatory agent [PMID 32370492]; antioxidant [PMID 16702388]; apigenin [PMID 24134915, 30016632, 36055550]; apilimod [PMID 17053051]; apocynin [PMID 20934533, 22414048]; apomorphine [PMID 25633564]; arachidonic acid [PMID 20436887, 21457203]; arecoline [PMID 22108589]; aripiprazole [PMID 31476115]; aristolochic acid A [PMID 25663515, 31048001, 33186629, 33212167, 36863539, 37084829]; arsenic trichloride [PMID 22696236].
IL6 is affected by arsenite(3-) [PMID 28499612, 31773452]; asbestos [PMID 22076105, 22398240]; asiatic acid [PMID 30802477]; aspalathin [PMID 25655391]; aspartame [PMID 20837131]; astragaloside IV [PMID 36322813]; atazanavir sulfate [PMID 33819548]; atorvastatin [PMID 12117737, 16387846, 17521631, 19171469, 19482827]; azathioprine [PMID 19192274]; aziridines [PMID 16243974]; baicalein [PMID 38230788]; barium sulfate [PMID 11403239]; beclomethasone [PMID 17988555]; belinostat [PMID 23671600]; benzene [PMID 28823944]; benzene-1,2,4-triol [PMID 17572062]; benzo[a]pyrene [PMID 16002475, 22404339, 23396138, 25433334, 27901495, 28351761 and 5 more]; benzo[a]pyrene diol epoxide I [PMID 20382639, 26372664, 37436145]; benzo[b]fluoranthene [PMID 29787794]; benzoates [PMID 29472718]; benzofurans [PMID 30696844]; benzoic acid [PMID 26088127]; berberine [PMID 28916288, 34427876]; beta-D-glucosamine 6-sulfate [PMID 21877189]; beta-naphthoflavone [PMID 8156173, 32151702].
IL6 is affected by bezafibrate [PMID 11893366, 17360982]; bicalutamide [PMID 11410519, 14532843, 16317058]; bifenthrin [PMID 28251819, 32061760]; bilirubin IXalpha [PMID 12690112, 20196124]; bis(2-chloroethyl) sulfide [PMID 10025362, 11083082, 11428626, 11428645, 11428647, 11766126 and 23 more]; bis(2-ethylhexyl) phthalate [PMID 27511800, 28412506, 31163220, 32991955, 37061009]; bisoprolol [PMID 19840533]; bisphenol A [PMID 20499049, 21574817, 22446810, 24349194, 24824810, 25047101 and 59 more]; bleomycin A2 [PMID 17035056, 18684396, 23656969, 25071917, 26093215, 26209236 and 8 more]; bortezomib [PMID 17895889, 23063726, 35121005]; bosentan [PMID 29761207]; brefeldin A [PMID 11216681, 22102721]; bromoacetate [PMID 19753638]; bucladesine [PMID 20388727]; budesonide [PMID 17988555]; butanal [PMID 26079696]; butane-2,3-dione [PMID 20200221, 31381966]; butein [PMID 35130734]; butyric acid [PMID 17928716]; cadmium atom [PMID 15010501, 18082304, 20105457, 21120746, 21172416, 21481475 and 8 more]; cadmium dichloride [PMID 7536360, 15033544, 19635391, 20399800, 20934533, 21540277 and 14 more]; cadmium selenide [PMID 22342292]; cadmium sulfate [PMID 22094458, 22142850]; calciol [PMID 21050239]; calcitriol [PMID 12753408, 21350317, 32147540].
IL6 is affected by calcium silicate [PMID 21762757]; cannabidiol [PMID 30742662, 31250491, 32033040, 33244087, 34740670, 36519830]; cannabinoid [PMID 31250491]; capillarisin [PMID 24333736]; capsaicin [PMID 15265675, 16173059, 17306835, 17505005, 17560936, 20619260 and 4 more]; capsazepine [PMID 16173059, 17306835, 17560936, 20619260, 21474332]; carbamate ester [PMID 19111005, 19376255, 19455394]; carbamazepine [PMID 10467277]; carbon monoxide [PMID 18629312, 19608869, 19750100]; carnosine [PMID 30802477]; carteolol [PMID 37120125]; caryophyllene [PMID 32359221]; casticin [PMID 27862857]; catalpol [PMID 37436358]; celastrol [PMID 25477506]; celecoxib [PMID 16702388, 31048000]; ceric oxide [PMID 29792201]; cerivastatin [PMID 12117737]; ceruletide [PMID 22280800, 25035110, 26873426]; cetrorelix [PMID 21062912]; chelator [PMID 30911355]; chelerythrine [PMID 19074641]; chenodeoxycholic acid [PMID 33819548]; chitosan [PMID 21329777]; chloroquine [PMID 9002011, 10638776, 15139008, 29772762, 31648047].
IL6 is affected by chlorothalonil [PMID 32289622]; chlorpyrifos [PMID 16790487, 19589100, 22265773, 26524701, 33031985, 33166511 and 1 more]; chromium atom [PMID 10619928]; chromium(3+) trichloride [PMID 15528032, 17665966]; chromium(6+) [PMID 17078813, 19051261, 25448439, 27323401, 30690063, 31152816]; chrysene [PMID 25433334]; chrysin [PMID 18457675, 20816778, 21515303, 30016632]; chrysin 5,7-dimethyl ether [PMID 24134915]; cilostazol [PMID 20131233]; ciprofloxacin [PMID 9267955, 11052920]; cisplatin [PMID 15814532, 19833167, 20702592, 21151649, 22023808, 23384965 and 8 more]; clionasterol [PMID 31112703]; clopidogrel [PMID 24793913]; cobalt atom [PMID 10619928, 11518271, 17291400, 18078969]; cobalt dichloride [PMID 11232018, 15948191, 19101624, 19376846, 19844976, 21533553 and 8 more]; cocaine [PMID 10864098, 17068203]; colforsin daropate hydrochloride [PMID 20388727, 24771768, 25633564]; copper(II) chloride [PMID 23285694]; copper(II) oxide [PMID 22954531, 28705761]; cordycepin [PMID 19051361, 24346509, 36731150]; corilagin [PMID 35084093]; cortisol [PMID 8290595, 12682474, 16255036]; cortisone [PMID 27288094]; coumarin [PMID 32578917]; crocidolite asbestos [PMID 9378980, 10022265, 11250057, 18192500, 18687144, 19041333 and 8 more].
IL6 is affected by crocin-1 [PMID 32886819]; crotonaldehyde [PMID 20471460]; curcumin [PMID 16751071, 17151092, 17273796, 17464175, 17999991, 18025290 and 15 more]; cycloheximide [PMID 8071060, 11216681, 12185005, 21146893, 24771768]; cyclosporin A [PMID 20106945, 23958496, 27585667, 33819548]; cyfluthrin [PMID 16790487, 36515635]; cypermethrin [PMID 35876585, 36063984]; cyprodinil [PMID 31939705]; cytarabine [PMID 11745875]; cytochalasin D [PMID 16499908]; dabrafenib [PMID 27458080]; daidzein [PMID 17266178, 27576059]; decabromodiphenyl ether [PMID 33675858]; decane [PMID 19720135]; deoxycholic acid [PMID 33819548]; deoxynivalenol [PMID 9194413, 9707511, 10344227, 11922776, 12604842, 12649040 and 43 more]; desferrioxamine B [PMID 9344885, 20934533, 24296301]; desipramine [PMID 24951586]; dexamethasone [PMID 7496871, 8726410, 8727677, 10474051, 10496964, 12185005 and 40 more]; diallyl trisulfide [PMID 34995734]; diazoxide [PMID 16612254]; dibenziodolium [PMID 11950692, 17668557, 20934533]; dibutyl phthalate [PMID 22723514]; dichlorine [PMID 35065218]; dichromium trioxide [PMID 24885771].
IL6 is affected by diclofenac [PMID 11950021, 19192274, 23506792, 27671914, 29777833, 31048000]; dieckol [PMID 33164846]; dienogest [PMID 22014880]; diethylstilbestrol [PMID 32328699]; dihydroxyacetone [PMID 32506039]; dimethyl sulfoxide [PMID 9378980, 10022265, 21878375, 24296301]; dimethylarsinous acid [PMID 23487506, 23876855, 24140498]; diminazene diaceturate [PMID 25883526, 26862037, 29977014]; dinitrogen [PMID 30711708]; dioxygen [PMID 10781441, 11950692, 18635243, 18941502, 21296072, 22535284 and 13 more]; diphenhydramine [PMID 11336536]; diquat [PMID 21172416]; disodium selenite [PMID 16757516, 17346688, 18175754]; disulfiram [PMID 24690739, 32712770, 33851234]; diuron [PMID 24172598]; divanadium pentaoxide [PMID 17459161]; dobutamine [PMID 16286589]; docosahexaenoic acid [PMID 16702388, 25586183]; dodecane [PMID 19720135]; domperidone [PMID 10568223]; donepezil hydrochloride [PMID 32174113]; dorsomorphin [PMID 25633564, 26634892, 27188386]; doxifluridine [PMID 35147423]; doxorubicin [PMID 12698271, 16001973, 18523641, 18627295, 21920376, 24742701 and 7 more]; doxycycline [PMID 25977597].
IL6 is affected by dydrogesterone [PMID 16045524]; efavirenz [PMID 21619898]; emamectin benzoate [PMID 36269090]; emodin [PMID 23848338]; endosulfan [PMID 17261270, 22591281, 26714676, 28161397, 30090376, 32044604 and 2 more]; enilconazole [PMID 27393971, 32201337, 32814239]; epinastine [PMID 16534218]; eptifibatide [PMID 16391376]; eriodictyol [PMID 20438634]; erlotinib hydrochloride [PMID 24768708, 27738319, 30623574]; estriol [PMID 10731640, 21317386]; estrone 3-sulfate [PMID 10731640]; ethanol [PMID 17433488, 17603938, 22173916, 22280800, 22465177, 23994557 and 16 more]; ethylene glycol bis(2-aminoethyl)tetraacetic acid [PMID 16173059]; ethylenediaminetetraacetic acid [PMID 11238657]; euxanthone [PMID 34655103]; fasudil [PMID 30088170, 30924981]; fenbendazole [PMID 35569513]; ferric ammonium citrate [PMID 24862973]; ferric oxide [PMID 24885771]; ferrosoferric oxide [PMID 24885771]; ferrostatin-1 [PMID 32593899]; fexofenadine [PMID 11238657]; fisetin [PMID 18958421, 22931364]; flame retardant [PMID 26808241, 27219277].
IL6 is affected by flavouring agent [PMID 28065790]; flucloxacillin [PMID 28444390]; fluoranthene [PMID 18434080, 29787794]; fluorene [PMID 32856796]; fluorometholone [PMID 35264022]; fluticasone [PMID 10075860, 31822346]; folic acid [PMID 28752528]; formaldehyde [PMID 16860297, 18082304, 21087659, 23649840, 25845602, 29860525]; fragrance [PMID 24768652]; fraxetin [PMID 30496664]; fullerene [PMID 22342292]; fulvestrant [PMID 16298037, 24771768, 25128825, 31601247]; fumonisin B1 [PMID 17080400, 23688591, 27757495, 30708112, 36309173]; furosemide [PMID 16612254]; gadodiamide [PMID 19404939]; gadolinium atom [PMID 34878122]; gadolinium trichloride [PMID 19404939]; galangin [PMID 23535185]; galaxolide [PMID 34687775]; gallic acid [PMID 21420233]; gallocatechin [PMID 26187476]; garcinol [PMID 22748497]; gemcitabine [PMID 17039268, 20531411, 28007550]; genistein [PMID 18025290, 20816778, 32186404]; genkwanin [PMID 34481870].
IL6 is affected by geraniol [PMID 30254419]; ginsenoside F1 [PMID 29412148]; ginsenoside Rg1 [PMID 17655881, 30918470]; glutaraldehyde [PMID 20200221]; glutathione [PMID 15379216, 17079650]; glycerol [PMID 28065790, 29953848]; glycochenodeoxycholic acid [PMID 33819548]; glycocholic acid [PMID 33819548]; glycodeoxycholic acid [PMID 33819548]; glycyrrhizinic acid [PMID 29452068]; glyoxal [PMID 20200221]; gold molecular entity [PMID 30096344, 34973136]; helenalin [PMID 17532054]; hemin [PMID 11232018, 12690112, 15039469, 16109301, 17464175, 19520142 and 2 more]; heparin [PMID 16391376, 25633564, 26476401]; hesperetin [PMID 24707119]; hesperidin [PMID 17400256]; hexadecane [PMID 19720135]; hexadecanoic acid [PMID 18323514, 25108154, 25815690, 29031535, 30259999, 30625377 and 4 more]; histamine [PMID 9657254, 9856766, 11238657, 11336536, 29452068]; hopane [PMID 20123637]; hyaluronic acid [PMID 25053413]; hydralazine [PMID 16612254]; hydrocarbon [PMID 34653646]; hydrogen peroxide [PMID 9378980, 10022265, 10843682, 11378323, 12884291, 17640975 and 17 more].
IL6 is affected by hydrolysable tannin [PMID 15976037]; hydroquinone [PMID 22302391, 23559866, 34200499]; hydroxamic acid [PMID 26088127]; hydroxychloroquine [PMID 9002011, 31082466]; hydroxyflutamide [PMID 14532843]; hydroxysafflor yellow A [PMID 22007554, 37001609]; hydroxytyrosol [PMID 16797527]; ibrutinib [PMID 25049379]; ibuprofen [PMID 17070997]; iloprost [PMID 16363279]; imidazopyrazole [PMID 30388846]; imiquimod [PMID 22916010, 31082466, 31093508, 31383729, 34740670]; indinavir [PMID 17668557]; indole-3-methanol [PMID 18025290]; indometacin [PMID 8520508, 10388637, 10393680, 10772282, 11950021, 15379866 and 5 more]; indoprofen [PMID 34755645]; ionomycin [PMID 10820229, 12884291, 17572062, 17685462, 18434080, 20682585 and 3 more]; iron molecular entity [PMID 28483490]; iron(2+) sulfate (anhydrous) [PMID 17119383, 20934533]; isocyanates [PMID 19111005]; isoniazide [PMID 28444390]; isoprenaline [PMID 11406463, 18487443, 19023134, 19909738, 21088047, 21762681 and 16 more]; isotretinoin [PMID 17033190]; isovitexin 8-C-beta-glucoside [PMID 26084452, 26243020, 26621502, 32382552]; kaempferol [PMID 16797527, 20438634, 28711657, 30769083, 37115092].
IL6 is affected by kenpaullone [PMID 25633564]; ketamine [PMID 15720977]; ketanserin [PMID 11076827]; kojic acid [PMID 12727023]; kynurenic acid [PMID 20106948]; lactacystin [PMID 11893605]; lansoprazole [PMID 16712795]; lead diacetate [PMID 22839698]; lead(0) [PMID 28395533]; leptomycin B [PMID 20803015]; leukotriene D4 [PMID 19118273]; leupeptin [PMID 21818627]; lidocaine [PMID 16378115]; linoleic acid [PMID 16305726, 21457203]; lipopolysaccharide [PMID 1371491, 1970628, 8186192, 8640151, 8724211, 8727677 and 525 more]; lipoteichoic acid [PMID 20810098, 21990308, 23981542, 28003376]; lipoxin A4 [PMID 27663891]; lopinavir [PMID 17668557]; lornoxicam [PMID 10450786]; losartan [PMID 21479465, 32947957]; lucanthone [PMID 21148553]; lupeol [PMID 31112703]; luteolin [PMID 24134915, 25448439, 30016632, 33675858]; luteolin 7-O-neohesperidoside [PMID 26084452, 26243020, 26621502]; madecassoside [PMID 37087747].
IL6 is affected by malathion [PMID 24810974, 25180440, 37047231]; manganese(II) chloride [PMID 17065364, 19815061, 25219578, 27427241, 28539244]; mangiferin [PMID 21420233, 32420661]; medroxyprogesterone acetate [PMID 16702388, 20843944]; mefenamic acid [PMID 10393680]; melamine [PMID 22915474]; melatonin [PMID 30595364]; mepanipyrim [PMID 31939705]; mercury dibromide [PMID 26272509]; mercury dichloride [PMID 16428073, 19635391, 20222982, 21628964, 25458486, 32134168 and 1 more]; metformin [PMID 16385087, 20956498]; methimazole [PMID 20144635]; methotrexate [PMID 16321374, 19100307, 19192274, 19727391, 22133036, 24444433 and 2 more]; methyl methacrylate [PMID 17498896]; methyl methanesulfonate [PMID 23649840]; methylarsonous acid [PMID 20045430, 22015448, 22108045, 24140498, 25177542, 27321306 and 1 more]; methylglyoxal [PMID 20200221]; methylisothiazolinone [PMID 31629900]; methylmercury chloride [PMID 21628964, 27917510, 28001369]; methylmercury compound [PMID 21868305]; mevalonic acid [PMID 12117737, 16424782, 16511915, 17075836]; microcystin-LR [PMID 15369846, 26984711, 28189720, 33474710, 34416350, 37342990]; mifepristone [PMID 16045524, 16134523, 22736252, 32619553]; milrinone [PMID 21088047]; miquelianin [PMID 23504962].
IL6 is affected by mitomycin C [PMID 34624459]; monascin [PMID 22381257]; monensin A [PMID 11216681]; mono(2-ethylhexyl) phthalate [PMID 30398665]; monobenzyl phthalate [PMID 30398665]; montelukast [PMID 19118273]; morphine [PMID 20564181]; muramyl dipeptide [PMID 15905553]; mycophenolic acid [PMID 11981085]; myricetin [PMID 18958421]; myricitrin [PMID 25130202]; naloxone [PMID 17084265]; naphthoquinone [PMID 23811387]; naringin [PMID 24131540]; nelfinavir [PMID 15388451, 15865214, 17668557]; nevirapine [PMID 21619898]; nickel atom [PMID 22198552, 22287454, 23195993, 24768652, 25583101, 31943712 and 1 more]; nickel dichloride [PMID 11378323, 17312168, 18437699, 23090859, 25458486, 27427241 and 2 more]; nickel sulfate [PMID 11033066, 11114790, 16166746, 16780908, 17118622, 17636246 and 9 more]; niclosamide [PMID 25970160, 26297436]; nicotinamide [PMID 12727023]; nifuroxazide [PMID 31748929]; nimesulide [PMID 12946449]; nitrogen dioxide [PMID 8584542, 18629312, 19750100, 27206323, 28669936]; nitroglycerin [PMID 11701602, 17470570].
IL6 is affected by nitrososulfamethoxazole [PMID 28444390]; nonane [PMID 19720135]; o-anisidine [PMID 28089782]; ochratoxin A [PMID 24792326, 25532488, 28286205, 28710020, 33543323, 37162024]; okadaic acid [PMID 35577138]; oleic acid [PMID 26634892, 30611723, 32918399, 37696682]; olmesartan [PMID 18360012]; oridonin [PMID 31594861]; orlistat [PMID 21088047, 32045588]; osimertinib [PMID 30623574]; ouabain [PMID 33760381]; oxymetholone [PMID 15953861]; ozone [PMID 7598938, 9700096, 10027081, 10562695, 10715624, 11463606 and 52 more]; paclitaxel [PMID 14698135, 30414958]; pamidronate [PMID 9351880, 11683535]; paracetamol [PMID 11826401, 12051698, 12153990, 12705907, 14557383, 16781746 and 30 more]; paraquat [PMID 17215068, 20498031, 20506652, 20883675, 21040696, 21801858 and 35 more]; parathion-methyl [PMID 26948828]; paricalcitol [PMID 17715259]; parthenolide [PMID 22748497, 24444433]; patchouli alcohol [PMID 23348408]; pelargonidin [PMID 30753810]; pentachlorobenzene [PMID 15319175]; pentachlorophenol [PMID 31542660, 35550411]; pentanal [PMID 20200221, 26079696].
IL6 is affected by peptidoglycan [PMID 12185005, 15860229, 21355852]; perfluorobutyric acid [PMID 36251517, 37806615]; perfluorodecanoic acid [PMID 32916415]; perfluorooctane-1-sulfonic acid [PMID 21075133, 22269386, 23306105, 25677194, 27288094, 34006824]; perfluorooctanoic acid [PMID 19051282, 22322153, 27682001, 31904477, 36251517, 37806615]; perfluoroundecanoic acid [PMID 32916415]; perindopril [PMID 19840533]; pesticide [PMID 32949615]; phenanthrene [PMID 31456356, 32856796]; phenethyl isothiocyanate [PMID 26678675]; phenobarbital [PMID 19159669]; phenylarsine oxide [PMID 26763395]; phenylmercury acetate [PMID 26272509, 27188386]; phloretin [PMID 24707119]; phorbol 13-acetate 12-myristate [PMID 7759567, 9122163, 10428506, 12884291, 16227999, 16374615 and 35 more]; phosgene [PMID 21945045]; phytoestrogen [PMID 16019205]; picolinic acid [PMID 17665966]; pimobendan [PMID 9004165]; piperine [PMID 15531295]; piroxicam [PMID 19192274]; poly(I:C) [PMID 9328138, 16399790, 17698565, 18323514, 19426678, 21195166 and 7 more]; poly(ethylene glycol) [PMID 28433809]; poly(ethylene imine) [PMID 28433809]; poly(ethylene) [PMID 11771709].
IL6 is affected by poly(methyl methacrylate) macromolecule [PMID 11403239, 34245821]; polychlorobiphenyl [PMID 29684222]; polycyclic arene [PMID 16002475, 20123637, 23900936]; polymyxin B2 [PMID 20549640, 21784459, 28555929]; polyphenol [PMID 16702388, 21682256]; polyphosphates [PMID 26621502, 27458080, 27481191]; potassium chromate [PMID 22079256]; potassium dichromate [PMID 17078813, 18332044, 24964617]; pravastatin [PMID 20884875]; prednisolone [PMID 11043609, 11288978, 19192274]; prilocaine [PMID 37561044]; procaterol [PMID 20388727]; progesterone [PMID 16134523, 17000234, 19690047, 20621171, 21768398, 21795739 and 4 more]; propan-2-ol [PMID 22020770, 24964617]; propanal [PMID 26079696]; propane-1,2-diol [PMID 28065790]; propanil [PMID 17585980]; propofol [PMID 17032661]; prostaglandin E2 [PMID 7536779, 8520508, 15180965, 15379866, 16303787, 20388727 and 2 more]; prostaglandins E [PMID 15217654]; protein kinase inhibitor [PMID 28003376]; proteoglycan [PMID 22314502]; pterostilbene [PMID 34405320, 34474091]; pyrimethamine [PMID 37722575]; pyrimethanil [PMID 31939705].
IL6 is affected by pyrrolidine dithiocarbamate [PMID 11970852, 12016129, 21779360, 23535185, 23665308, 32613688 and 4 more]; quartz [PMID 29102675, 29729927]; quercetin [PMID 11893605, 12619901, 15630180, 16150460, 16426496, 16532021 and 26 more]; quinazolines [PMID 23585867]; raloxifene hydrochloride [PMID 15579764, 15762036, 15953991, 16298037, 27576059, 28430601 and 4 more]; reactive oxygen species [PMID 11950692]; resiquimod [PMID 23405061, 28924041, 33632240]; riboflavin [PMID 17516992]; rifampicin [PMID 21357946, 31648047]; ritonavir [PMID 15388451, 15865214, 17668557, 20884875]; rofecoxib [PMID 17070997]; rolipram [PMID 24771768]; rotenone [PMID 11950692, 15135310, 19635391, 27316720, 28389404, 28724416 and 11 more]; rottlerin [PMID 37722575]; ruthenium red [PMID 16173059]; rutin [PMID 18958421, 21756928]; saponin [PMID 29274434]; saquinavir [PMID 15388451]; sarpogrelate [PMID 11076827]; serotonin [PMID 11076827, 15802305]; sesquiterpene [PMID 30672058]; silibinin [PMID 24707119, 33839235]; silicon dioxide [PMID 15790520, 17301066, 19022359, 19151164, 19580863, 20421647 and 23 more]; silver molecular entity [PMID 30711708]; simvastatin [PMID 12117737, 15883752, 16387846, 16424782, 16511915, 17075836 and 6 more].
IL6 is affected by sirolimus [PMID 15070696, 16314788, 20844194]; sodium arsenate [PMID 35363433]; sodium arsenite [PMID 11893605, 12016162, 12241537, 12760830, 14523996, 15116095 and 36 more]; sodium aurothiomalate [PMID 11824965, 19192274]; sodium aurothiosulfate [PMID 25458486]; sodium chloride [PMID 11378323, 23634900]; sodium dichromate [PMID 12760830, 17685462, 31152816]; sodium dodecyl sulfate [PMID 11378323, 24964617, 33839235]; sodium nitrite [PMID 16581224]; sophoraflavanone B [PMID 16019205]; sorafenib [PMID 32918399]; sorbinil [PMID 21334316]; sphingosine 1-phosphate [PMID 26518876]; spironolactone [PMID 17051331]; stattic [PMID 25740948, 26297436, 29341321]; stavudine [PMID 17668557]; styrene [PMID 24086524]; styrene oxide [PMID 15582351]; sulfadiazine [PMID 10888991, 37722575]; sulfasalazine [PMID 12135912, 17051331, 20884048]; sulforaphane [PMID 18636164, 25305463, 32387680, 35122928]; sulfur dioxide [PMID 20056584, 27565714]; sunitinib [PMID 22532600]; suramin [PMID 24793913]; surfactin peptide [PMID 20833156].
IL6 is affected by syringic acid [PMID 33759321]; tamibarotene [PMID 9873234, 11043609, 17229644]; tamoxifen [PMID 15604281, 16298037, 17516992, 19401270]; taurocholic acid [PMID 20035747, 25604657, 26518876]; telmisartan [PMID 22124178]; temozolomide [PMID 31758290]; tepoxalin [PMID 7759567]; tert-butyl hydroperoxide [PMID 15336504, 28063877, 29111459]; testosterone [PMID 20621171, 22031502, 33359661]; tetrachloromethane [PMID 11566570, 12730884, 14567445, 16713642, 17383825, 17904177 and 18 more]; tetradecane [PMID 19720135]; tetraphene [PMID 8156173, 22643241, 23396138, 25433334]; thalidomide [PMID 15858615, 17557286]; thapsigargin [PMID 18951912, 20682585, 21694771, 25616597]; theophylline [PMID 11770011, 16083514, 20388727]; thimerosal [PMID 17079650]; thioacetamide [PMID 27605418, 30625377]; thiophenes [PMID 23906629]; thiourea [PMID 26160521, 27427241]; titanium atom [PMID 8968517, 10619928, 11518271, 21173747]; titanium dioxide [PMID 19695317, 19897006, 20005940, 22342292, 22939914, 25224607 and 3 more]; tofacitinib [PMID 21383241, 21548952, 21844139, 21937456, 22121136, 22899318 and 3 more]; toluene [PMID 25963742]; toluene 2,4-diisocyanate [PMID 1699434, 24964617, 30517707, 33711354]; trans-piceid [PMID 21756928].
IL6 is affected by tributylstannane [PMID 23743147, 29951691, 30172001, 35405286]; trichloroacetic acid [PMID 29953848]; trichloroethene [PMID 25026505, 29477354]; trichostatin A [PMID 24935251]; triclosan [PMID 20507366, 34681664]; tridecane [PMID 19720135]; trimethoprim [PMID 10888991]; tris(2-chloroethyl) phosphate [PMID 28886428]; triterpene [PMID 27887929]; troglitazone [PMID 10807946, 16813520, 19140230, 19631733, 31294483]; tyrphostin AG 1478 [PMID 20619260, 24184330, 24844442, 26718265]; ubiquinones [PMID 17516992]; urethane [PMID 18082304]; ursodeoxycholic acid [PMID 21146893]; usnic acid [PMID 22777745]; valproic acid [PMID 10700573, 12807426, 23179753, 24383497, 24935251, 26272509 and 3 more]; vanadyl sulfate [PMID 18684396]; verteporfin [PMID 31812773]; vincaleukoblastine [PMID 16499908]; volatile organic compound [PMID 32437847]; vorinostat [PMID 19509267, 34250664]; wedelolactone [PMID 27793764]; withaferin A [PMID 20438634]; wogonin [PMID 32671444]; wortmannin [PMID 30217479].
IL6 is affected by xanthohumol [PMID 16019205]; zafirlukast [PMID 18704935]; zearalenone [PMID 28965971, 32328699, 35090964]; zidovudine [PMID 17668557]; zileuton [PMID 7496871, 19118273, 20436887]; zinc acetate [PMID 21974847]; zinc dichloride [PMID 21842098, 27427241]; zinc oxide [PMID 24631018, 27185063]; zinc protoporphyrin [PMID 7524564, 15345140, 16462769, 18006204, 19019021, 19183270 and 20 more]; zinc sulfate [PMID 16606632, 22722935, 32712770]; ziram [PMID 32712770]; zoledronic acid [PMID 9351880, 18601766, 28871336]; zomepirac [PMID 29154782].
IL6 is in a complex with AHR; ARNT; BRD4; CEBPB; CHUK; CREBBP; EP300; HDAC1; HDAC3; IL6R [PMID 12773095, 15561601]; KAT2B; NCOA2; NCOA3; NCOR2; NFKB1; NMNAT1; RCOR1; RELA; RORA; SIRT1; SIRT2; SMARCA4.